2-aminopyrimidine
Rattus norvegicus, Comparative Toxicogenomics Database, MeSH C012180

2-aminopyrimidine analog binds to protein:
- Cyp2c11, Fmo1, Mgst1 (PMID 19317514)
